# N-Methylputrescine + Oxygen + H2O <=> 4-Methylaminobutanal + Hydrogen peroxide + Ammonia
KEGG reaction R05334

Equation
N-Methylputrescine + Oxygen + H2O <=> 4-Methylaminobutanal + Hydrogen peroxide + Ammonia

Compounds
  H2O (C00001, H2O)
  Oxygen (C00007, O2)
  Ammonia (C00014, NH3)
  Hydrogen peroxide (C00027, H2O2)
  N-Methylputrescine (C02723, C5H14N2)
  4-Methylaminobutanal (C10974, C5H11NO)

Substrate-product pairs
  N-Methylputrescine / 4-Methylaminobutanal (RC00062)
  Oxygen / Hydrogen peroxide (RC02755)

Enzymes
  diamine oxidase (EC 1.4.3.22)

Comment
  see R04027
  see 1.4.3.10

Cross-references
  RHEA: 71018
